Network: E2-ER-RAS-ERK signaling pathway
KEGG network element N01351, Homo sapiens
Type: Reference

Definition
E2 -> ESR1/2 -> SRC -> RAS -> RAF -> MEK -> ERK -> CREB

Steps
1) E2 (Estradiol-17beta) activates ESR1/2 (ESR1, ESR2).
2) ESR1/2 activates SRC.
3) SRC activates RAS (HRAS, KRAS, NRAS).
4) RAS activates RAF (ARAF, BRAF, RAF1).
5) RAF activates MEK (MAP2K1, MAP2K2).
6) MEK activates ERK (MAPK1, MAPK3).
7) ERK activates CREB (CREB3, CREB1, ATF2, ATF6B, CREB3L4, ATF4, CREB3L2, CREB3L3, CREB3L1, CREB5).

Metabolites
  Estradiol-17beta (C00951)

Genes
  ESR1; estrogen receptor 1 (GeneID 2099)
  ESR2; estrogen receptor 2 (GeneID 2100)
  SRC; SRC proto-oncogene, non-receptor tyrosine kinase (GeneID 6714)
  HRAS; HRas proto-oncogene, GTPase (GeneID 3265)
  KRAS; KRAS proto-oncogene, GTPase (GeneID 3845)
  NRAS; NRAS proto-oncogene, GTPase (GeneID 4893)
  ARAF; A-Raf proto-oncogene, serine/threonine kinase (GeneID 369)
  BRAF; B-Raf proto-oncogene, serine/threonine kinase (GeneID 673)
  RAF1; Raf-1 proto-oncogene, serine/threonine kinase (GeneID 5894)
  MAP2K1; mitogen-activated protein kinase kinase 1 (GeneID 5604)
  MAP2K2; mitogen-activated protein kinase kinase 2 (GeneID 5605)
  MAPK1; mitogen-activated protein kinase 1 (GeneID 5594)
  MAPK3; mitogen-activated protein kinase 3 (GeneID 5595)
  CREB3; cAMP responsive element binding protein 3 (GeneID 10488)
  CREB1; cAMP responsive element binding protein 1 (GeneID 1385)
  ATF2; activating transcription factor 2 (GeneID 1386)
  ATF6B; activating transcription factor 6 beta (GeneID 1388)
  CREB3L4; cAMP responsive element binding protein 3 like 4 (GeneID 148327)
  ATF4; activating transcription factor 4 (GeneID 468)
  CREB3L2; cAMP responsive element binding protein 3 like 2 (GeneID 64764)
  CREB3L3; cAMP responsive element binding protein 3 like 3 (GeneID 84699)
  CREB3L1; cAMP responsive element binding protein 3 like 1 (GeneID 90993)
  CREB5; cAMP responsive element binding protein 5 (GeneID 9586)

Network maps
  ERK signaling (cancer) (nt06210)

Pathways
  Estrogen signaling pathway (hsa04915)

References
  DeLeon C et al. G Protein-Coupled Estrogen Receptor, GPER1, Offers a Novel Target for the Treatment of Digestive Diseases. Front Endocrinol (Lausanne) 11:578536 (2020) doi:10.3389/fendo.2020.578536
  Kelly MJ et al. Estrogen signaling in the hypothalamus. Vitam Horm 71:123-45 (2005) doi:10.1016/S0083-6729(05)71005-0
  Zhang MH et al. Estrogen receptor-positive breast cancer molecular signatures and therapeutic potentials (Review). Biomed Rep 2:41-52 (2014) doi:10.3892/br.2013.187
  Zhang D and Trudeau VL. Integration of membrane and nuclear estrogen receptor signaling. Comp Biochem Physiol A Mol Integr Physiol 144:306-15 (2006) doi:10.1016/j.cbpa.2006.01.025
